S-adenosyl-L-methionine biosynthesis in Shewanella loihica (strain ATCC BAA-1088 / PV-4)

Class: Amino-acid biosynthesis

Sub-pathway: S-adenosyl-L-methionine from L-methionine
Step 1 of 1: S-adenosylmethionine synthase, gene metK (Shew_0751), UniProt A3QAX5, EC 2.5.1.6
  L-methionine + ATP + H2O = S-adenosyl-L-methionine + phosphate + diphosphate [RHEA:21080]
  Cofactors: Mg(2+), K(+)
  Location: Cytoplasm
  Function: Catalyzes the formation of S-adenosylmethionine (AdoMet) from methionine and ATP. The overall synthetic reaction is composed of two sequential steps, AdoMet formation and the subsequent tripolyphosphate hydrolysis which occurs prior to release of AdoMet from the enzyme.
  Evidence for the pathway: by sequence model
